Organism: Micrococcus luteus (strain ATCC 4698 / DSM 20030 / JCM 1464 / CCM 169 / CCUG 5858 / IAM 1056 / NBRC 3333 / NCIMB 9278 / NCTC 2665 / VKM Ac-2230) (Micrococcus lysodeikticus)

Sub-pathway: GMP from XMP (L-Gln route)
Step 1 of 1: GMP synthase [glutamine-hydrolyzing], gene guaA (Mlut_16470), UniProt C5CBZ4, EC 6.3.5.2
  XMP + L-glutamine + ATP + H2O = GMP + L-glutamate + AMP + diphosphate + 2 H(+) [RHEA:11680]
  Function: Catalyzes the synthesis of GMP from XMP.
  Evidence for the pathway: by sequence model

Pathway: GMP biosynthesis (purine metabolism) in Micrococcus luteus (strain ATCC 4698 / DSM 20030 / JCM 1464 / CCM 169 / CCUG 5858 / IAM 1056 / NBRC 3333 / NCIMB 9278 / NCTC 2665 / VKM Ac-2230) (Micrococcus lysodeikticus).
